# Pteryxin
KEGG compound C09307

Properties
Formula: C21H22O7
Exact mass: 386.1366
Mol weight: 386.39

Classification
Phytochemical compounds > Phenylpropanoids > Coumarins > Coumarins

Cross-references
CAS: 13161-75-6
PubChem: 11498
ChEBI: 8632
KNApSAcK: C00002494
J-GLOBAL: J13.914I
